# UDP-4-amino-4-deoxy-L-arabinose--oxoglutarate aminotransferase (gene ARNB, UniProt Q5PNA4, HMDBP13776); also called UDP-(beta-L-threo-pentapyranosyl-4''-ulose diphosphate) aminotransferase, UDP-4-amino-4-deoxy-L-arabinose aminotransferase, UDP-Ara4O aminotransferase

Organism: Salmonella enterica subsp. enterica serovar Paratyphi A str. ATCC 9150
EC: 2.6.1.87
Specific function: Catalyzes the conversion of UDP-4-keto-arabinose (UDP-Ara4O) to UDP-4-amino-4-deoxy-L-arabinose (UDP-L-Ara4N). The modified arabinose is attached to lipid A and is required for resistance to polymyxin and cationic antimicrobial peptides.
Domains: DegT_DnrJ_EryC1 (PF01041)

## Pathways
Amino sugar and nucleotide sugar metabolism (map00520); Cationic antimicrobial peptide (CAMP) resistance (map01503); lipopolysaccharide biosynthesis; Two-component system (map02020); UDP-4-deoxy-4-formamido-beta-L-arabinose biosynthesis

## Associated metabolites
Lipopolysaccharide; Polymyxin

## Gene Ontology
Biological process: lipid A biosynthetic process; lipopolysaccharide biosynthetic process; response to antibiotic
Molecular function: UDP-4-amino-4-deoxy-L-arabinose aminotransferase

## References
PMID 15531882